(5S)-5-hydroxy-3,6,6-trimethylhept-2-enoyl-[AprC acyl-carrier protein] (cpd48530) in ModelSEED biochemistry

formula C24H42N3O10PR2S, charge 0; SMILES *[NH2+][C@@H](COP(=O)([O-])OCC(C)(C)[C@@H](O)C(=O)NCCC(=O)NCCSC(=O)/C=C(\C)C[C@H](O)C(C)(C)C)C(*)=O

MetaCyc 5-OH-3-6-6-TriMe-Hept-2-enoyl-AprC

Formed in:
- H+ + (5S)-3-acetyl-6,6-dimethyl-5-hydroxy-hept-2-enoyl-[AprC acyl-carrier protein] <=> CO2 + (5S)-5-hydroxy-3,6,6-trimethylhept-2-enoyl-[AprC acyl-carrier protein] (rxn58259)
Consumed in:
- 2 NADPH + S-Adenosyl-L-methionine + 2 H+ + Malonyl-CoA + (5S)-5-hydroxy-3,6,6-trimethylhept-2-enoyl-[AprC acyl-carrier protein] + a holo ACP domain within [AprG PKS] <=> 2 NADP + CoA + CO2 + S-Adenosyl-homocysteine + (2S,3S,5S,7S)-3,7-dihydroxy-2,5,8,8-tetramethylnonanoyl-[ACP domain within AprG PKS] + a holo [AprC acyl-carrier protein] (rxn57637)